A0A0G2JEU2
Organism: Mus musculus

Receptors in cell-cell communication lists:
Acvr1 (Activin receptor type-1): listed by OmniPath ligrecextra
Acvr2a (Activin receptor type-2A): listed by OmniPath ligrecextra; PMID 17924656, 27252362
Acvr2b (Activin receptor type-2B): listed by OmniPath ligrecextra; PMID 27252362, 22074949, 17924656
Bmp15 (Bone morphogenetic protein 15): listed by OmniPath ligrecextra; inhibition
Bmp2 (Bone morphogenetic protein 2): listed by OmniPath ligrecextra; inhibition
Bmp4 (Bone morphogenetic protein 4): listed by OmniPath ligrecextra; inhibition
Bmp5 (Bone morphogenetic protein 5): listed by OmniPath ligrecextra; inhibition
Bmp6 (Bone morphogenetic protein 6): listed by OmniPath ligrecextra; inhibition
Bmp7 (Bone morphogenetic protein 7): listed by OmniPath ligrecextra; inhibition
Bmp8a (Bone morphogenetic protein 8A): listed by OmniPath ligrecextra; inhibition
Bmpr1a (Bone morphogenetic protein receptor type-1A): listed by OmniPath ligrecextra; PMID 26511181
Bmpr1b (Bone morphogenetic protein receptor type-1B): listed by OmniPath ligrecextra; PMID 13678778
Bmpr2 (Bone morphogenetic protein receptor type-2): listed by OmniPath ligrecextra; PMID 27252362
Gdf5 (Growth/differentiation factor 5): listed by OmniPath ligrecextra; inhibition
Gdf6 (Growth/differentiation factor 6): listed by OmniPath ligrecextra; inhibition
Gdf7 (Growth/differentiation factor 7): listed by OmniPath ligrecextra; inhibition